Relations of Homo sapiens 2-acetamido-5-oxopentanoate in Recon X, through Pathway Commons
Pathway Commons derived these pairs by rule from the database's reactions. Any PMIDs belong to those reactions, and may not test the pair.

2-acetamido-5-oxopentanoate is produced from N-acetyl-L-gamma-glutamyl phosphate(3-).